Organism: Homo sapiens

Regulation collected from pathway and interaction resources:
NOXO1 (NADPH oxidase organizer 1) activates [this gene product] [HINT, HPRD, InnateDB, SIGNOR; PMID 17126813, 35031518, 12716910, 20110267, 20943948]
SRC (Proto-oncogene tyrosine-protein kinase Src) activates [this gene product] [PhosphoSite, REACH, RLIMS-P, SIGNOR, Sparser, iPTMnet; PMID 20943948, 22581922, 29262595, 32456226]
MAPK1 (Mitogen-activated protein kinase 1) inhibits [this gene product] [InnateDB, PhosphoSite, SIGNOR, Sparser, iPTMnet, phosphoELM; PMID 20110267, 20230789]
NOX1 (NADPH oxidase 1) activates [this gene product] [BioGRID, InnateDB, Wang; PMID 16329988, 20110267]
PRKACA (cAMP-dependent protein kinase catalytic subunit alpha) inhibits [this gene product] [PhosphoSite, SIGNOR, iPTMnet, phosphoELM; PMID 17913709, 20110267]
FOXO1 (Forkhead box protein O1) activates [this gene product] [SPIKE; PMID 21245099]
MAPK14 (Mitogen-activated protein kinase 14) acts on [this gene product] [InnateDB, PhosphoSite, iPTMnet, phosphoELM; PMID 20110267]
MAPK3 (Mitogen-activated protein kinase 3) inhibits [this gene product] [PhosphoSite, SIGNOR, iPTMnet, phosphoELM; PMID 20230789]
PRKCA (Protein kinase C alpha type) inhibits [this gene product] [PhosphoSite, SIGNOR, iPTMnet, phosphoELM; PMID 20110267]
PRKCG (Protein kinase C gamma type) acts on [this gene product] [HPRD, PhosphoPoint, SPIKE; PMID 16713569]
SH3PXD2A (SH3 and PX domain-containing protein 2A) activates [this gene product] [SIGNOR; PMID 20943948]
SH3PXD2B (SH3 and PX domain-containing protein 2B) activates [this gene product] [SIGNOR; PMID 20943948]
TP53 (Cellular tumor antigen p53) induces transcription of [this gene product] [SIGNOR; PMID 19879762]
Phosphorylation at Tyr110 by SRC [PhosphoSite, REACH, RLIMS-P, SIGNOR, Sparser; PMID 20943948, 22581922, 29262595, 32456226]
Phosphorylation at Ser172 by PRKACA [PhosphoSite, SIGNOR, phosphoELM; PMID 20110267]; PRKCA [PhosphoSite, SIGNOR, phosphoELM; PMID 20110267]
Phosphorylation at Ser239 by MAPK14 [PhosphoSite]
Phosphorylation at Ser282 by MAPK1 [PhosphoSite, SIGNOR, Sparser, phosphoELM; PMID 20110267, 20230789]; MAPK3 [PhosphoSite, SIGNOR, phosphoELM; PMID 20230789]; MAPK14 [PhosphoSite, phosphoELM]
Phosphorylation at Ser461 by PRKACA [PhosphoSite]
Phosphorylation at Ser468 by PRKACA [PhosphoSite]
Binding partners, no direction known: NAA10 [HuRI, IntAct; PMID 32296183]; [this gene product] [HINT, HuRI; PMID 32961197]; RAC1 [HPRD, InnateDB; PMID 12716910, 20110267]; SMUG1 [HuRI, IntAct; PMID 32296183]

Intercellular roles and location: intracellular, plasma membrane
SIGNOR pathways: Mitochondrial Control of Apoptosis

Target: NOXA1
Identifier: Q86UR1
Protein name: NADPH oxidase activator 1